SynGO synapse annotation of Atp2b2
Organism: Rattus norvegicus
Type: Gene Ontology causal activity model
Rationale: Silver-enhanced immunogold-labeling of the Spine plasma membrane (Term not among the offered GO-Terms). fig. 2 C: Pooled measurements of 133 gold/ silver particles (from 38 randomly selected spine profiles) show that immunolabeling concentrates in a region 200 -300 nm away from the edge of the PSD. D: The same data, normalized to compensate for variable sizes of the spine profiles (as suggested by the ratio of the red line to the green line in cartoon; see Materials and Methods for equation). E: Gold/silver particles are at highest density at the spine tip (data normalized to compensate for variations in spine sizes, see cartoon).. Experimental description: "Twelve male Sprague-Dawley rats (200 -350 g, Charles River, Raleigh, NC) were used for this study. p. 1128
Gene products: Atp2b2

Annotated activities:
1. activity of Atp2b2 [electron microscopy, immunodetection assay: PMID 17183553]
   occurs in: postsynaptic membrane (part of glutamatergic synapse (part of cerebellum)) [PMID 17183553]
2. activity of Atp2b2 [electron microscopy, immunodetection assay: PMID 17183553]
   occurs in: postsynaptic membrane (part of parallel fiber to Purkinje cell synapse) [PMID 17183553]